Reaction: Brucella abortus O antigen (A form) [side 1] + H(+) [side 2] + ADP [side 2] + phosphate [side 2] = Brucella abortus O antigen (A form) [side 2] + ATP [side 2] + H2O [side 2]
Mass and charge balanced. Transport between compartments.
Compounds:
- Brucella abortus O antigen (A form) (MNXM1134174; metacycM:CPD2B4Q-3), C124H199N8O49P2*, charge -2, SMILES [*]O[C@@H]1[C@@H](O[C@@H]2[C@@H](O[C@@H]3[C@@H](O[C@@H]4[C@@H](O[C@@H]5[C@@H](O[C@@H]6[C@@H](O[C@@H]7[C@@H](O[C@@H]8[C@H](O)[C@@H](O[C@@H]9[C@H](O)[C@@H](O[C@H]%10[C@H](O)[C@@H](C)O[C@@H](OP(=O)([O-])OP(=O)([O-])OC/C=C(/C)CC/C=C(/C)CC/C=C(/C)CC/C=C(/C)CC/C=C(/C)CC/C=C(/C)CC/C=C(/C)CC/C=C(/C)CC/C=C(\C)CC/C=C(\C)CCC=C(C)C)[C@@H]%10NC(C)=O)O[C@H](CO)[C@H]9O)O[C@H](CO)[C@H]8O)O[C@H](C)[C@@H](NC=O)[C@@H]7O)O[C@H](C)[C@@H](NC=O)[C@@H]6O)O[C@H](C)[C@@H](NC=O)[C@@H]5O)O[C@H](C)[C@@H](NC=O)[C@@H]4O)O[C@H](C)[C@@H](NC=O)[C@@H]3O)O[C@H](C)[C@@H](NC=O)[C@@H]2O)O[C@H](C)[C@@H](NC=O)[C@@H]1O
- H(+) (MNXM1; mnx:PROTON), H, charge 1, SMILES [H+]
- ADP (MNXM40333; chebi:456216), C10H12N5O10P2, charge -3, SMILES NC1=NC=NC2=C1N=CN2[C@@H]1O[C@H](COP(=O)([O-])OP(=O)([O-])[O-])[C@@H](O)[C@H]1O
- phosphate (MNXM9; chebi:43474), HO4P, charge -2, SMILES [H]OP(=O)([O-])[O-]
- ATP (MNXM3; chebi:30616), C10H12N5O13P3, charge -4, SMILES NC1=NC=NC2=C1N=CN2[C@@H]1O[C@H](COP(=O)([O-])OP(=O)([O-])OP(=O)([O-])[O-])[C@@H](O)[C@H]1O
- H2O (WATER; mnx:WATER), H2O, charge 0, SMILES [H]O[H]

The same reaction in each source database:
- MetaCyc: ATP [inside] + H2O [inside] + Brucella abortus O antigen (A form) [inside] => ADP [inside] + phosphate [inside] + Brucella abortus O antigen (A form) [outside] + H+ [inside]

Names: ABC-type homopolymeric O-antigen exporter
EC numbers: 7.5.2.14 (ABC-type homopolymeric O-antigen exporter)
Source identifiers: MetaCyc TRANS-RXN2B4Q-125
MetaNetX MNXR194037
